Target: TUBE1
Organism: Homo sapiens
Identifier: Q9UJT0
Protein name: Tubulin epsilon chain

Regulation collected from pathway and interaction resources:
1. KATNAL2 (Katanin p60 ATPase-containing subunit A-like 2) inhibits TUBE1 [SIGNOR; PMID 29136647]

Intercellular roles and location: intracellular